Regulon: SPAC2H10.01 regulon
Species: Schizosaccharomyces pombe
Database: Gene Ontology annotations (PomBase)
Regulator gene: transcription factor

Targets (14):
- SPOM_SPAC26F1.11 (SPAC26F1.11), uncharacterized protein: target of RNA polymerase II cis-regulatory region sequence-specific DNA binding, high-throughput direct assay, PMID 40015273
- SPOM_SPAC27D7.11C (SPAC27D7.11c), But2 family protein: target of RNA polymerase II cis-regulatory region sequence-specific DNA binding, high-throughput direct assay, PMID 40015273
- eta2 (SPAC31G5.10), RNA polymerase I termination factor, Myb family Eta2: target of RNA polymerase II cis-regulatory region sequence-specific DNA binding, high-throughput direct assay, PMID 40015273
- pfl2 (SPAPB15E9.01c), protein Pfl2: target of RNA polymerase II cis-regulatory region sequence-specific DNA binding, high-throughput direct assay, PMID 40015273
- rpn502 (SPAPB8E5.02c), 19S proteasome regulatory subunit Rpn502: target of RNA polymerase II cis-regulatory region sequence-specific DNA binding, high-throughput direct assay, PMID 40015273
- mae1 (SPAPB8E5.03), plasma membrane malate/succinate:proton symporter Mae1: target of RNA polymerase II cis-regulatory region sequence-specific DNA binding, high-throughput direct assay, PMID 40015273
- fhn1 (SPBC1685.13), eisosome assembly protein Fhn1: target of RNA polymerase II cis-regulatory region sequence-specific DNA binding, high-throughput direct assay, PMID 40015273
- SPOM_SPNCRNA.1035 (SPNCRNA.1035), ncRNA: target of RNA polymerase II cis-regulatory region sequence-specific DNA binding, high-throughput direct assay, PMID 40015273
- SPOM_SPNCRNA.1054 (SPNCRNA.1054), ncRNA: target of RNA polymerase II cis-regulatory region sequence-specific DNA binding, high-throughput direct assay, PMID 40015273
- SPOM_SPNCRNA.872 (SPNCRNA.872), ncRNA: target of RNA polymerase II cis-regulatory region sequence-specific DNA binding, high-throughput direct assay, PMID 40015273
- SPOM_SPNCRNA.873 (SPNCRNA.873), ncRNA: target of RNA polymerase II cis-regulatory region sequence-specific DNA binding, high-throughput direct assay, PMID 40015273
- SPOM_SPNCRNA.954 (SPNCRNA.954), ncRNA: target of RNA polymerase II cis-regulatory region sequence-specific DNA binding, high-throughput direct assay, PMID 40015273
- SPOM_SPNCRNA.995 (SPNCRNA.995), ncRNA: target of RNA polymerase II cis-regulatory region sequence-specific DNA binding, high-throughput direct assay, PMID 40015273
- SPOM_SPNCRNA.996 (SPNCRNA.996), ncRNA: target of RNA polymerase II cis-regulatory region sequence-specific DNA binding, high-throughput direct assay, PMID 40015273
